MNXR200077: reaction in the MetaNetX namespace

Reaction: 13,14-dihydro-prostaglandin E3 + Acceptor = 15-dehydro-13,14-dihydro-prostaglandin E3 + a reduced two electron carrier
Not balanced or not checked.
Compounds:
- 13,14-dihydro-prostaglandin E3 (MNXM1559883; metacycM:CPD-26012), C20H31O5, charge -1, SMILES CC/C=C\C[C@H](O)CC[C@H]1[C@H](O)CC(=O)[C@@H]1C/C=C\CCCC(=O)[O-]
- Acceptor (MNXM8975; keggC:C00028)
- 15-dehydro-13,14-dihydro-prostaglandin E3 (MNXM1559885; metacycM:CPD-26014), C20H29O5, charge -1, SMILES CC/C=C\CC(=O)CC[C@H]1[C@H](O)CC(=O)[C@@H]1C/C=C\CCCC(=O)[O-]
- a reduced two electron carrier (MNXM36; metacycM:Donor-H2), H4*, charge 0, SMILES [H][*]([H])([H])[H]

The same reaction in each source database:
- MetaCyc RXN-23489: 13,14-dihydro-prostaglandin E3 + an oxidized electron carrier <= 15-dehydro-13,14-dihydro-prostaglandin E3 + a reduced two electron carrier
